MNXR188415: Demand phyt

Reaction: 1D-myo-inositol hexakisphosphate [side 1] = 1D-myo-inositol hexakisphosphate [side 2]
Mass and charge balanced. Transport between compartments.
Compounds:
- 1D-myo-inositol hexakisphosphate (MNXM1364235; chebi:58130), C6H6O24P6, charge -12, SMILES O=P([O-])([O-])O[C@H]1[C@H](OP(=O)([O-])[O-])[C@@H](OP(=O)([O-])[O-])[C@H](OP(=O)([O-])[O-])[C@@H](OP(=O)([O-])[O-])[C@H]1OP(=O)([O-])[O-]

The same reaction in each source database:
- BiGG DM_minohp_c (Demand phyt): Myo-Inositol hexakisphosphate [model boundary] = Myo-Inositol hexakisphosphate [cytosol]
- BiGG EX_minohp_e (Myo-Inositol hexakisphosphate exchange): Myo-Inositol hexakisphosphate [model boundary] = Myo-Inositol hexakisphosphate [extracellular]
- BiGG MINOHPtexi (Myo-inositol phosphate transport via diffusion (extracellular to periplasm)): Myo-Inositol hexakisphosphate [periplasm] = Myo-Inositol hexakisphosphate [extracellular]
- BiGG MINOHPtn (Inositol hexakisphosphate nuclear transport diffusion): Myo-Inositol hexakisphosphate [nucleus] = Myo-Inositol hexakisphosphate [cytosol]
- ModelSEED rxn08925 (myo-inositol phosphate transport via diffusion (extracellular to periplasm); MINOHPtexi; inositol hexakisphosphate transport (diffusion); myo-inositol phosphate transport via diffusion): Phytate [inside] = Phytate [outside]
- ModelSEED rxn13346 (inositol hexakisphosphate nuclear transport (diffusion); MINOHPtn; inositol hexakisphosphate transport (diffusion); myo-inositol phosphate transport via diffusion): Phytate [inside] = Phytate [outside]
- ModelSEED rxn32877 (TR_met978_c_p; inositol hexakisphosphate transport (diffusion); myo-inositol phosphate transport via diffusion): Phytate [inside] = Phytate [outside]
- ModelSEED rxn32879 (TR_met978_c_r; inositol hexakisphosphate transport (diffusion); myo-inositol phosphate transport via diffusion): Phytate [inside] = Phytate [outside]
- VMH MINOHPtn: myo-inositol hexakisphosphate(12-) [cytosol] => myo-inositol hexakisphosphate(12-) [nucleus]
